Regulon: glyR regulon
Species: Corynebacterium glutamicum ATCC 13032
Database: Abasy Atlas
Regulator gene: cg0527

Activated targets (1):
- glyA (cg1133), serine hydroxymethyltransferase: strong evidence
